Low-frequency variants in genes involved in glutamic acid metabolism and Gamma-glutamyl cycle and risk of coronary artery disease in type 2 diabetes
Low-frequency variants in genes involved in glutamic acid metabolism and γ-glutamyl cycle and risk of coronary artery disease in type 2 diabetes. Fernando M. A. Giuffrida, et al. Cardiovasc Diabetol. 2024;23(NA). PMC11562816, F1

Schematic representation of the γ-glutamyl cycle and genes coding key enzymes in this metabolic pathway

Possible Homo sapiens genes, matched automatically to the figure's text: GCLM, GLUL, GGT1, GSS, GAD1, GLS, GCLC, DPEP2, GGCT, OPLAH, GAD2, ALDH18A1, GOT1, GOT2
